Pathway figure: New model for neural induction in Xenopus laevis embryos
Paper: Calcium signalling during neural induction in Xenopus laevis embryos. Marc Moreau, et al. Philos Trans R Soc Lond B Biol Sci. 2008 Apr 12;363(1495):1371-1375. PMC2610125, F3
Automatic matches of the figure's words to Homo sapiens gene names (unchecked): SMAD4, SMAD6, SMAD7, SMAD3, SMAD9, GDF2, PPP3CA, BMP3, SMAD5, BMP5, BMP6, BMP7, BMP4, BMP10, BMP2, GDF3, PPP3CB, SMAD1, SMAD2, PPP3R1, GDF1, BMP8A, GDF7, BMP15, CA2, PPP3CC, PPP3R2, GDF6, BMP1, GDF5, BMP8B

Caption: A new model for neural induction in Xenopus laevis embryos. In this model Ca2+ plays a central role, by directly activating Ca2+ target genes such as xPRMT1b, which in turn control neural gene transcription either directly or via the activation of a Ca2+/calmodulin kinase type II. The Ca2+ signals may also inhibit the BMP signalling pathway by activating a calcineurin, which prevents the phosphorylation of Smads (see text for more details). The activation of the DHP-Ca2+ channels is performed by an as yet unidentified mechanism (indicated by the ‘?’) at the level of the binding of BMP by neural inducers.
